RHEA:54148: carotenoid 1,2-hydratase

Enzyme classification: EC 4.2.1.131, carotenoid 1,2-hydratase
Equation: 1,1'-dihydroxy-1,1',2,2'-tetrahydroneurosporene = 1-hydroxy-all-trans-1,2-dihydro-neurosporene + H2O
Left side:
- 1,1'-dihydroxy-1,1',2,2'-tetrahydroneurosporene [1,1'-dihydroxyneurosporene]: CHEBI:138076; formula C40H62O2, charge 0; SMILES CC(/C=C/C=C(C)/C=C/C=C(\C)CCCC(C)(C)O)=C\C=C\C=C(C)\C=C\C=C(/C)CC/C=C(\C)CCCC(C)(C)O
Right side:
- 1-hydroxy-all-trans-1,2-dihydro-neurosporene [chloroxanthin]: CHEBI:138077; formula C40H60O, charge 0; SMILES CC(C)=CCC/C(C)=C/CC/C(C)=C/C=C/C(C)=C/C=C/C=C(C)/C=C/C=C(C)/C=C/C=C(\C)CCCC(C)(C)O
- H2O [water]: CHEBI:15377; formula H2O, charge 0; SMILES O
Reaction SMILES (left to right): CC(/C=C/C=C(C)/C=C/C=C(\C)CCCC(C)(C)O)=C\C=C\C=C(C)\C=C\C=C(/C)CC/C=C(\C)CCCC(C)(C)O>>CC(C)=CCC/C(C)=C/CC/C(C)=C/C=C/C(C)=C/C=C/C=C(C)/C=C/C=C(C)/C=C/C=C(\C)CCCC(C)(C)O.[H]O[H]
Status: approved, chemically balanced.
Cross-references: MetaCyc RXN-12723

Enzymes curated in Swiss-Prot (1 proteins, 1 organisms):
- Rubrivivax gelatinosus (Rhodocyclus gelatinosus) (Rhodopseudomonas gelatinosa): crtC, Acyclic carotenoid 1,2-hydratase (P95619; experimental; PMID:12745254, PMID:21590288)

Literature: PMID:21590288, PMID:12745254
